# ADOF1 regulon

Organism: Arabidopsis thaliana
Source: ATRM (Arabidopsis Transcriptional Regulatory Map)

Repressed targets (1):
- CO (AT5G15840), B-box type zinc finger protein with CCT domain-containing protein: PMID 17965272

Regulator gene: AT1G51700, DOF zinc finger protein 1
